Diagrammatic representation of the melatonin synthesis pathway and melatonin receptor-mediated cell signaling
Therapeutic insights and molecular mechanism linking melatonin signaling and membranous nephropathy (Review). Yen-Sung Huang, et al. Biomed Rep. 2025 Aug;23(2). PMC12207060, F1

Diagrammatic representation of the melatonin synthesis pathway and melatonin receptor-mediated cell signaling. The metabolic pathway converting tryptophan to melatonin involves the enzymes TPH, DDC, AANAT and HIOMT (also known as ASMT). Melatonin activation of MTNR1A receptors triggers Gq activation, leading to increased levels of calcium and IP3. Additionally, it induces Gi-dependent activation of the PI3K/AKT and PKC/ERK pathways, while causing Gi-dependent inactivation of the PKA/CREB axis. MTNR1B coupling to Gi results in PKG inactivation and a decrease in intracellular cGMP levels. TPH, tryptophan hydroxylase; DDC, aromatic amino acid decarboxylase; AANAT, aryl-alkyl-amine N-acetyltransferase; HIOMT, hydroxy-indole-O-methyl-transferase; MTNR1A, melatonin receptor 1A; MTNR1B, melatonin receptor 1B; PKC, protein kinase C; cGMP, 3'-5'-cyclic guanosine monophosphate; PKG, protein kinase G; IP3, inositol 1,4,5-triphosphate; PLCb, phospholipase C beta

Automatic matches of the figure's words to Homo sapiens gene names (unchecked): MTNR1A, DDC, AANAT, MTNR1B
